Organism: Homo sapiens

Receptors in cell-cell communication lists:
FPR3 (N-formyl peptide receptor 3): listed by CellPhoneDB (via LIANA), CellPhoneDB v5, CellTalkDB, ConnectomeDB2025, Guide to Pharmacology (via LIANA), LIANA consensus, LRdb, NicheNet v1, NicheNet v2, OmniPath ligrecextra, Pavlicev 2017, Ramilowski 2015, connectomeDB2020, iTALK; ligand-receptor; secreted ligand; literature supported; stimulation; PMID 15623572
MTNR1A (Melatonin receptor type 1A): listed by CellTalkDB, LIANA consensus, LRdb, NicheNet v1, OmniPath ligrecextra; predicted; PMID 32196115
ADRA2A (Alpha-2A adrenergic receptor): listed by CellTalkDB, LIANA consensus, LRdb, OmniPath ligrecextra; PMID 32196115
GRM7 (Metabotropic glutamate receptor 7): listed by CellTalkDB, LIANA consensus, LRdb, OmniPath ligrecextra; PMID 32196115
FPR2 (N-formyl peptide receptor 2): listed by NicheNet v1, NicheNet v2
ACKR3 (Atypical chemokine receptor 3): listed by NicheNet v1; predicted
AGTR2 (Type-2 angiotensin II receptor): listed by NicheNet v1; predicted
APLNR (Apelin receptor): listed by NicheNet v1; predicted
BDKRB1 (B1 bradykinin receptor): listed by NicheNet v1; predicted
BDKRB2 (B2 bradykinin receptor): listed by NicheNet v1; predicted
C3AR1 (C3a anaphylatoxin chemotactic receptor): listed by NicheNet v1; predicted
C5AR1 (C5a anaphylatoxin chemotactic receptor 1): listed by NicheNet v1; predicted
CCR1 (C-C chemokine receptor type 1): listed by NicheNet v1; predicted
CCR10 (C-C chemokine receptor type 10): listed by NicheNet v1; predicted
CCR2 (C-C chemokine receptor type 2): listed by NicheNet v1; predicted
CCR3 (C-C chemokine receptor type 3): listed by NicheNet v1; predicted
CCR4 (C-C chemokine receptor type 4): listed by NicheNet v1; predicted
CCR5 (C-C chemokine receptor type 5): listed by NicheNet v1; predicted
CCR6 (C-C chemokine receptor type 6): listed by NicheNet v1; predicted
CCR7 (C-C chemokine receptor type 7): listed by NicheNet v1; predicted
CCR8 (C-C chemokine receptor type 8): listed by NicheNet v1; predicted
CCR9 (C-C chemokine receptor type 9): listed by NicheNet v1; predicted
CXCR1 (C-X-C chemokine receptor type 1): listed by NicheNet v1; predicted
CXCR2 (C-X-C chemokine receptor type 2): listed by NicheNet v1; predicted
CXCR3 (C-X-C chemokine receptor type 3): listed by NicheNet v1; predicted
CXCR4 (C-X-C chemokine receptor type 4): listed by NicheNet v1; predicted
CXCR5 (C-X-C chemokine receptor type 5): listed by NicheNet v1; predicted
CXCR6 (C-X-C chemokine receptor type 6): listed by NicheNet v1; predicted
EGFR (Epidermal growth factor receptor): listed by NicheNet v1; predicted
FPR1 (N-formyl peptide receptor 1): listed by NicheNet v1; predicted
GALR1 (Galanin receptor type 1): listed by NicheNet v1; predicted
GALR2 (Galanin receptor type 2): listed by NicheNet v1; predicted
GALR3 (Galanin receptor type 3): listed by NicheNet v1; predicted
GRM4 (Metabotropic glutamate receptor 4): listed by NicheNet v1; predicted
HRH3 (Histamine H3 receptor): listed by NicheNet v1; predicted
HRH4 (Histamine H4 receptor): listed by NicheNet v1; predicted
HTR1A (5-hydroxytryptamine receptor 1A): listed by NicheNet v1; predicted
HTR1B (5-hydroxytryptamine receptor 1B): listed by NicheNet v1; predicted
HTR1D (5-hydroxytryptamine receptor 1D): listed by NicheNet v1; predicted
HTR1F (5-hydroxytryptamine receptor 1F): listed by NicheNet v1; predicted
HTR5A (5-hydroxytryptamine receptor 5A): listed by NicheNet v1; predicted
LPAR1 (Lysophosphatidic acid receptor 1): listed by NicheNet v1; predicted
LPAR2 (Lysophosphatidic acid receptor 2): listed by NicheNet v1; predicted
MCHR1 (Melanin-concentrating hormone receptor 1): listed by NicheNet v1; predicted
MTNR1B (Melatonin receptor type 1B): listed by NicheNet v1; predicted
NMUR1 (Neuromedin-U receptor 1): listed by NicheNet v1; predicted
NMUR2 (Neuromedin-U receptor 2): listed by NicheNet v1; predicted
NPBWR1 (Neuropeptides B/W receptor type 1): listed by NicheNet v1; predicted
NPY1R (Neuropeptide Y receptor type 1): listed by NicheNet v1; predicted
NPY2R (Neuropeptide Y receptor type 2): listed by NicheNet v1; predicted
NPY4R (Neuropeptide Y receptor type 4): listed by NicheNet v1; predicted
NPY5R (Neuropeptide Y receptor type 5): listed by NicheNet v1; predicted
OPRD1 (Delta-type opioid receptor): listed by NicheNet v1; predicted
OPRK1 (Kappa-type opioid receptor): listed by NicheNet v1; predicted
OPRL1 (Nociceptin receptor): listed by NicheNet v1; predicted
OPRM1 (Mu-type opioid receptor): listed by NicheNet v1; predicted
P2RY14 (P2Y purinoceptor 14): listed by NicheNet v1; predicted
PTGDR2 (Prostaglandin D2 receptor 2): listed by NicheNet v1; predicted
RXFP3 (Relaxin-3 receptor 1): listed by NicheNet v1; predicted
RXFP4 (Relaxin-3 receptor 2): listed by NicheNet v1; predicted
SSTR1 (Somatostatin receptor type 1): listed by NicheNet v1; predicted
SSTR2 (Somatostatin receptor type 2): listed by NicheNet v1; predicted
SSTR3 (Somatostatin receptor type 3): listed by NicheNet v1; predicted
SSTR4 (Somatostatin receptor type 4): listed by NicheNet v1; predicted
SSTR5 (Somatostatin receptor type 5): listed by NicheNet v1; predicted

Ligand: HEBP1
Protein name: Heme-binding protein 1